Possible Homo sapiens genes, matched automatically to the figure's text: MTOR, GAL, RHEB, TSC2, GRB2, BCR, SYK, CD19, MYC, CD37, RBL2, PTEN, BAD, CASP9, RXRA, MDM2

Caption: Predicted targets of Ruxian Shuhou prescription in the PI3-Akt signaling pathway. The yellow marks in the figure represent the potential targets of Ruxian Shuhou prescription for intervention.
Paper: Molecular mechanism of Ruxian Shuhou prescription in the treatment of triple-negative breast cancer based on network pharmacology. Meiling Chu, et al. Medicine (Baltimore). 2023 Sep 01;102(35):e34763. PMC10476815, F6
Pathway figure: Predicted targets of Ruxian Shuhou prescription in the PI3-Akt signaling pathway
